MICOS10 (Homo sapiens): relations recorded in Comparative Toxicogenomics Database
Gene-to-gene relations here were derived automatically, often by joining two papers through a shared chemical. They need not mean that one gene acts on the other.

MICOS10 has its state changed by AQP7 [PMID 11972053, 32406909]; AQP9 [PMID 11972053, 19341753, 32406909]; AS3MT [PMID 28537708, 32406909]; CTSL [PMID 23968587, 32406909]; GSTO1 [PMID 16930657, 32406909]; PNP [PMID 12928150, 19248796, 32406909]; SLCO1B1 [PMID 16479312, 32406909].
MICOS10 is affected by 17beta-hydroxy-5alpha-androstan-3-one [PMID 29581250]; aristolochic acid A [PMID 33212167]; arsenite(3-) [PMID 32406909]; benzo[a]pyrene [PMID 20106945, 20498004, 21632981, 21715664]; bisphenol A [PMID 29275510, 33376534]; calcitriol [PMID 21592394]; dicrotophos [PMID 28302478]; doxorubicin [PMID 29803840]; paracetamol [PMID 22230336]; sodium arsenite [PMID 29361514, 34032870]; sunitinib [PMID 31533062]; testosterone [PMID 21592394]; urethane [PMID 28818685]; valproic acid [PMID 23179753, 25979313, 27188386, 29154799].
MICOS10 is in a complex with G3BP1.